A drug group

Class
  Cardiovascular agent
  DG01690  Sulfonamide diuretic
  DG01748  Loop diuretic

The drug group described above: Piretanide type diuretic
KEGG drug group DG01746

Members
  D00247  Bumetanide (JP18/USP/INN)  <US>
  D01634  Piretanide (JAN/USAN/INN)
